curcumin reductase
Rhea reaction RHEA:34819

Enzyme classification: EC 1.3.1.n3, curcumin reductase
Equation: dihydrocurcumin + NADP(+) = curcumin + NADPH + H(+)
Left side:
- dihydrocurcumin: CHEBI:67262; formula C21H22O6, charge 0; SMILES COc1cc(/C=C/C(=O)CC(=O)CCc2ccc(O)c(OC)c2)ccc1O
- NADP(+) [NADP(3−)]: CHEBI:58349; formula C21H25N7O17P3, charge -3; SMILES NC(=O)c1ccc[n+]([C@@H]2O[C@H](COP(=O)([O-])OP(=O)([O-])OC[C@H]3O[C@@H](n4cnc5c(N)ncnc54)[C@H](OP(=O)([O-])[O-])[C@@H]3O)[C@@H](O)[C@H]2O)c1
Right side:
- curcumin: CHEBI:3962; formula C21H20O6, charge 0; SMILES COc1cc(/C=C/C(=O)CC(=O)/C=C/c2ccc(O)c(OC)c2)ccc1O
- NADPH [NADPH(4−)]: CHEBI:57783; formula C21H26N7O17P3, charge -4; SMILES NC(=O)C1=CN([C@@H]2O[C@H](COP(=O)([O-])OP(=O)([O-])OC[C@H]3O[C@@H](n4cnc5c(N)ncnc54)[C@H](OP(=O)([O-])[O-])[C@@H]3O)[C@@H](O)[C@H]2O)C=CC1
- H(+) [hydron]: CHEBI:15378; formula H, charge 1; SMILES [H+]
Reaction SMILES (left to right): COC1=C(O)C=CC(/C=C/C(=O)CC(=O)CCC2=CC(OC)=C(O)C=C2)=C1.NC(=O)C1=CC=C[N+]([C@@H]2O[C@H](COP(=O)([O-])OP(=O)([O-])OC[C@H]3O[C@@H](N4C=NC5=C4N=CN=C5N)[C@H](OP(=O)([O-])[O-])[C@@H]3O)[C@@H](O)[C@H]2O)=C1>>COC1=C(O)C=CC(/C=C/C(=O)CC(=O)/C=C/C2=CC(OC)=C(O)C=C2)=C1.NC(=O)C1=CN([C@@H]2O[C@H](COP(=O)([O-])OP(=O)([O-])OC[C@H]3O[C@@H](N4C=NC5=C4N=CN=C5N)[C@H](OP(=O)([O-])[O-])[C@@H]3O)[C@@H](O)[C@H]2O)C=CC1.[H+]
Status: approved, chemically balanced.
Cross-references: EcoCyc RXN0-6676; MetaCyc RXN0-6676
Comment: RHEA:34819 part of RHEA:34815

Enzymes curated in Swiss-Prot (1 proteins, 1 organisms):
- Escherichia coli (strain K12): curA, NADPH-dependent curcumin reductase (P76113; physiological direction right-to-left; experimental; PMID:21467222)

Literature: PMID:21467222
